MNXR194139: reaction in the MetaNetX namespace

Reaction: 1-hexadecanoyl-sn-glycero-3-phosphoethanolamine + 1-O-hexadecyl-sn-glycero-3-phosphocholine = 1-O-hexadecyl-2-hexadecanoyl-sn-glycero-3-phosphocholine + sn-glycero-3-phosphoethanolamine
Mass and charge balanced.

The same reaction in each source database:
- Rhea 63760: 1-O-hexadecyl-sn-glycero-3-phosphocholine + 1-hexadecanoyl-sn-glycero-3-phosphoethanolamine = 1-O-hexadecyl-2-hexadecanoyl-sn-glycero-3-phosphocholine + sn-glycero-3-phosphoethanolamine
